DNA polymerase III complex, bacteria
KEGG module M00260
Type: Structural complex
This entry has been withdrawn from the current release.

Required orthologs, block by block
1) complex of DNA polymerase III subunit alpha (dnaE, K02337) + [DNA polymerase III subunit alpha, Gram-positive type (polC, K03763) or DNA polymerase III subunit epsilon (dnaQ, K02342) or ribonuclease HI / DNA polymerase III subunit epsilon (rnhA-dnaQ, K14159)] + optionally DNA polymerase III subunit theta (holE, K02345) + DNA polymerase III subunit beta (dnaN, K02338) + DNA polymerase III subunit delta (holA, K02340) + DNA polymerase III subunit delta' (holB, K02341) + DNA polymerase III subunit gamma/tau (dnaX, K02343) + optionally DNA polymerase III subunit chi (holC, K02339) + optionally DNA polymerase III subunit psi (holD, K02344) Genes: E. coli dnaE, dnaQ, holE, dnaN, holA, holB, dnaX, holC, holD.

Logical definition
K02337+(K03763,K02342,K14159)-K02345+K02338+K02340+K02341+K02343-K02339-K02344
